rgma (ZFIN:ZDB-GENE-040527-1)
GO-CAM causal activity model. Organism: Danio rerio.

Other statements:
- rgma (located in plasma membrane) [sequence similarity: PMID 14985445]